Porphyromonas gingivalis O-LPS antigen biosynthesis (MetaCyc pathway; reactions matched in BKMS-react)

1. UDP-alpha-D-galactose + undecaprenyl phosphate = UMP + alpha-D-galactosyl-diphosphoundecaprenol
   enzyme: undecaprenyl-phosphate galactose phosphotransferase (EC 2.7.8.6)
   note: natural substrates
   ids: KEGG R01535; MetaCyc 2.7.8.6-RXN; BRENDA BR48094
2. UDP-alpha-D-galactose + alpha-D-Glu-(1rarr4)-alpha-L-Rha-(1rarr3)-alpha-D-Gal-PP-Und = alpha-D-Gal-(1rarr6)-alpha-D-Glu-(1rarr4)-alpha-L-Rha-(1rarr3)-alpha-D-Gal-PP-Und + UDP + H+
   enzyme:  (EC 2.4.1)
   note: natural substrates
   ids: MetaCyc RXN-22151
3. dTDP-beta-L-rhamnose + alpha-D-galactosyl-diphospho-ditrans,octacis-undecaprenol = dTDP + alpha-L-Rha-(1->3)-alpha-D-Gal-PP-Und
   enzyme:  (EC 2.4.1); dTDP-Rha:alpha-D-Gal-diphosphoundecaprenol alpha-1,3-rhamnosyltransferase (EC 2.4.1.377)
   note: natural substrates
   ids: KEGG R08857; MetaCyc RXN-21844; BRENDA BR53234
4. UDP-alpha-D-glucose + alpha-L-Rha-(1rarr3)-alpha-D-Gal-PP-Und = UDP + alpha-D-Glu-(1rarr4)-alpha-L-Rha-(1rarr3)-alpha-D-Gal-PP-Und + H+
   enzyme:  (EC 2.4.1)
   note: natural substrates
   ids: MetaCyc RXN-22150
5. alpha-D-Gal-(1rarr6)-alpha-D-Glu-(1rarr4)-alpha-L-Rha-(1rarr3)-alpha-D-Gal-PP-Und + H+ = alpha-D-Gal-(1rarr6)-alpha-D-Glu-(1rarr4)-alpha-L-Rha-(1rarr3)-alpha-D-Gal-PP-Und + H+
   enzyme: no enzyme assigned
   note: natural substrates
   ids: MetaCyc RXN-22152
6. alpha-D-Gal-(1rarr6)-alpha-D-Glu-(1rarr4)-alpha-L-Rha-(1rarr3)-alpha-D-Gal-PP-Und = Porphyromonas gingivalis W50 O antigen + di-trans,octa-cis-undecaprenyl diphosphate + H+
   enzyme:  (EC 2.4.99)
   note: natural substrates, protein
   ids: MetaCyc RXN-22153
Gene names in square brackets are Swiss-Prot proteins with that EC number.